Candidate Homo sapiens genes, from OCR of the figure and alias matching: SIRT1, SIRT3, MPO, IL13, NLRP3, EIF2A

Caption: Endothelial cell dysfunction caused by smoking and its mechanism. Smoking causes endothelial cell dysfunction through various pathways. The most important pathway is the decrease in NO synthesis due to eNOS deficiency and the reduction in eNOS function, which plays an important regulatory role in endothelial dysfunction.
Paper: Smoking and the Pathophysiology of Peripheral Artery Disease. Weiming Wang, et al. Front Cardiovasc Med. 2021;8:704106. PMC8429807, F3
Pathway figure: Smoking and the Pathophysiology of Peripheral Artery Disease
